MNXR160757: Phosphatidylinositol 3-kinase (16:1(9Z)/20:5(5Z,8Z,11Z,14Z,17Z))

Reaction: Phosphatidylinositol(16:1(9Z)/20:5(5Z,8Z,11Z,14Z,17Z)) + ATP = 1-Phosphatidyl-1D-myo-inositol 3-phosphate(16:1(9Z)/20:5(5Z,8Z,11Z,14Z,17Z)) + ADP
Not balanced or not checked.
Compounds:
- Phosphatidylinositol(16:1(9Z)/20:5(5Z,8Z,11Z,14Z,17Z)) (MNXM1093615; biggM:pail1619Z205n3)
- ATP (MNXM3; chebi:30616), C10H12N5O13P3, charge -4, SMILES NC1=NC=NC2=C1N=CN2[C@@H]1O[C@H](COP(=O)([O-])OP(=O)([O-])OP(=O)([O-])[O-])[C@@H](O)[C@H]1O
- 1-Phosphatidyl-1D-myo-inositol 3-phosphate(16:1(9Z)/20:5(5Z,8Z,11Z,14Z,17Z)) (MNXM1093635; biggM:pail3p1619Z205n3)
- ADP (MNXM40333; chebi:456216), C10H12N5O10P2, charge -3, SMILES NC1=NC=NC2=C1N=CN2[C@@H]1O[C@H](COP(=O)([O-])OP(=O)([O-])[O-])[C@@H](O)[C@H]1O

The same reaction in each source database:
- BiGG PIP3K_HDE_EPA_c (Phosphatidylinositol 3-kinase (16:1(9Z)/20:5(5Z,8Z,11Z,14Z,17Z))): ADP C10H12N5O10P2 + H+ + 1-Phosphatidyl-1D-myo-inositol 3-phosphate(16:1(9Z)/20:5(5Z,8Z,11Z,14Z,17Z)) = ATP C10H12N5O13P3 + Phosphatidylinositol(16:1(9Z)/20:5(5Z,8Z,11Z,14Z,17Z))
